The PRD1 Phage P35 Holin (P35 Holin) Family (TC 1.E.5)

Transporter Classification Database family. Class 1: Channels/Pores; subclass 1.E: Holins. Superfamily: Holin Holin III Superfamily.

The prototype for this family is the lipid-containing PRD1 enterobacterial phage holin protein P35 (12.8 kDa) encoded by gene XXXV (orfT) (Rydman and Bamford, 2003). It is a component of a typical holin-endolysin system which functions to lyse the host bacterial cell. The autolysin is the gene XV product, P15, a soluble β1,4-N-acetylmuramidase that causes lysis following digestion of the Gram-negative bacterial cell wall. A defect in its structural gene can be corrected by expression of the lambda phage S gene encoding the lambda holin.

P35 holin has 3 TMSs with 5 positively charged residues between TMSs 1 and 2 and 4 at the C-terminus (Rydman and Bamford, 2003). It is therefore likely that the N-terminus is in the periplasm and the C-terminus is in the cytoplasm. Homologues of 109 aa, which also have 3 putative TMSs, are encoded in the genomes of Xylella fastidiosa strains (25% identity; 46% similarity; no gaps).

PRD1 infects gram-negative cells harboring a conjugative IncP plasmid. Here we studied the lytic functions of PRD1. Using infected cells and plasmid-borne lysis genes, we demonstrated that a two-component lysis system (holin-endolysin) operates to release progeny phage particles from the host cell. Monitoring of ion fluxes and the ATP content of the infected cells allowed us to build a model of the sequence of lysis-related physiological changes. A decrease in the intracellular level of ATP is the earliest indicator of cell lysis, followed by the leakage of K+ from the cytosol approximately 20 min prior to the decrease in culture turbidity. However, the K+ efflux does not immediately lead to the depolarization of the cytoplasmic membrane or leakage of the intracellular ATP. These effects are observed only approximately 5 to 10 min prior to cell lysis. Similar results were obtained using cells expressing the holin and endolysin genes from plasmids.

The reaction catalyzed by P35 holin is:

autolysin (in) → autolysin (out)